Protein: EIF4A2 (eukaryotic translation initiation factor 4A2)
Species: Homo sapiens
Database: PhosphoSitePlus regulatory sites
Protein type: EC 3.6.4.13; Helicase; RNA-binding; Translation; Translation initiation
UniProt: Q14240

Modified sites with a known effect (1):
- K226 sumoylation: TDVLEVTkKFMRDPI | function: intracellular localization | PMID 27160682
